LDB7 (SGD:S000000102)
Organism: Saccharomyces cerevisiae S288C
Type: Gene Ontology causal activity model

Annotated activities:
- LDB7 acts in transcription elongation by RNA polymerase II [PMID 17081996]
- LDB7 acts in chromatin remodeling [PMID 12183366]
- LDB7 acts in nucleosome disassembly [PMID 16492771]
Other statements:
- LDB7 (part of RSC-type complex) [PMID 16204215]